bacteriophaeophytin a (cpd25562) in ModelSEED biochemistry

formula C55H77N4O6, charge 1, mass 887.0; SMILES CCC1c2cc3[nH]c4c(c3C)C(=O)C(C(=O)OC)c4c3nc(cc4[nH]c(cc([nH+]2)C1C)c(C(C)=O)c4C)[C@@H](C)[C@@H]3CCC(=O)OC/C=C(\C)CCC[C@H](C)CCC[C@H](C)CCCC(C)C; InChIKey KWOZSBGNAHVCKG-DNVABSISSA-O

Synonyms: bacteriopheophytin a

MetaCyc CPD-9096

Consumed in:
- NADP + bacteriophaeophytin a => NADPH + H+ + tetrahydrogeranylgeranyl-bacteriopheophytin (rxn25159)
- 3 NADP + bacteriophaeophytin a <=> 3 NADPH + 3 H+ + geranylgeranyl-bacteriopheophytin (rxn40695, EC 1.3.1.111)